A lipid-related gene of Rattus norvegicus (LIPID MAPS Proteome Database).

EC Number: 1.14.13.72
Summary: may be involved in the repair process of nerve tissues [RGD, Feb 2006]
Catalytic Activity: 3-beta-hydroxy-4-beta-methyl-5-alpha-cholest- 7-ene-4-alpha-carbaldehyde + NAD(P)H + O(2) = 3-beta-hydroxy-4- beta-methyl-5-alpha-cholest-7-ene-4-alpha-carboxylate + NAD(P)(+) + H(2)O.
Catalytic Activity: 4,4-dimethyl-5-alpha-cholest-7-en-3-beta-ol + NAD(P)H + O(2) = 4-beta-hydroxymethyl-4-alpha-methyl-5-alpha- cholest-7-en-3-beta-ol + NAD(P)(+) + H(2)O.
Catalytic Activity: 4-beta-hydroxymethyl-4-alpha-methyl-5-alpha- cholest-7-en-3-beta-ol + NAD(P)H + O(2) = 3-beta-hydroxy-4-beta- methyl-5-alpha-cholest-7-ene-4-alpha-carbaldehyde + NAD(P)(+) + 2 H(2)O.
Cofactor: Name=Fe cation; Xref=ChEBI:CHEBI:24875; Evidence= ;
Pathway: Steroid biosynthesis; zymosterol biosynthesis; zymosterol from lanosterol: step 3/6.
Similarity: Belongs to the sterol desaturase family
Subcellular Location: Endoplasmic reticulum membrane {ECO:0000305}; Multi-pass membrane protein .
KEGG pathways: Cholesterol biosynthesis, squalene 2,3-epoxide => cholesterol; Metabolic pathways; Steroid biosynthesis
Reactome pathways: Cholesterol biosynthesis; Metabolism; Metabolism of lipids and lipoproteins
GO function: C-4 methylsterol oxidase activity (IEA); iron ion binding (IEA)
GO process: fatty acid biosynthetic process (IEA); sterol biosynthetic process (IEA)
GO component: endoplasmic reticulum (IEA); integral component of membrane (IEA)
Domains: Fatty_acid_hydroxylase

This is Msmo1, methylsterol monooxygenase 1 (Rattus norvegicus).